Potassium bitartrate (USP)
KEGG drug D01561
Also called: Potassium hydrogen tartrate (JAN)

Properties:
* Formula: C4H5O6. K
* Exact mass: 187.9723
* Mol weight: 188.18

Efficacy:
* Laxative

Classification:
* Anatomical Therapeutic Chemical (ATC) classification > A ALIMENTARY TRACT AND METABOLISM > A12 MINERAL SUPPLEMENTS > A12B POTASSIUM > A12BA Potassium > A12BA03 Potassium hydrogentartrate
* Risk category of Japanese OTC drugs > Third-class OTC drugs > Inorganic and organic chemicals > Potassium hydrogen tartrate

Comment:
* ATC code: A12BA03
* Product (mixture): D12498<US>

Cross-references:
* CAS: 868-14-4
* PubChem: 7848624
* LigandBox: D01561
* NIKKAJI: J9.201K
